Accumulation of dyads protein 2 (ADY2, YCR010C, UniProt P25613); also called Ammonia transport outward protein 1

Organism: Saccharomyces cerevisiae S288C
Location: Cell membrane; Multi-pass membrane protein. Vacuole membrane; Multi-pass membrane protein.
General function: Involved in acetate transmembrane transporter activity
Specific function: Transporter protein required for ammonia export and acetate uptake and resistance. Necessary for up-regulation and down-regulation of meiotic plaque (MP) component levels in a dependency on external acetate. Has a role in ascus formation

Metabolites:
Acetic acid

Gene Ontology:
Component: membrane; cell part

References:
PMID 1626432, PMID 1574125, PMID 16847258, PMID 17761666, PMID 11470404, PMID 12429834, PMID 14968426, PMID 16286509, PMID 17395151, PMID 17233767